Possible Homo sapiens genes, matched automatically to the figure's text: CCR1, CCL5, CCR5, NLRP1, ICAM1, CCL2, HMOX1, MYC, SOCS3, TH, PITX3

Caption: Overview of microglia M1 polarization–mediated tic onset. The activation of microglia mainly results from three processes, including increased chemokine ligand 5 (CCL5) levels in the blood, up-regulated immune-related genes, and a lack of histamine (HA). CCL5 in the blood may enter the brain and interact with its receptors, C-C chemokine receptor type 5 (CCR5) and C-C chemokine receptor type 1 (CCR1). The activation of CCR5 promotes neuronal pyroptosis through the CCR5/PKA/CREB/NLRP1 signaling pathway. The activation of CCR1 may result in neurological impairments through the CCR1/TPR1/ERK1/2 signaling pathway. Both of these pathways may cause neuronal impairment and induce the onset of tics. Up-regulated genes related to immunity and inflammation, including C-C motif chemokine ligand 2 (CCL2), intercellular adhesion molecule 1 (ICAM1), heme oxygenase 1 (HMOX1), MYC proto-oncogene (MYC), and suppressor of cytokine signaling 3 (SOCS3), are related to the activation of microglia. The lack of HA may lead to a decrease in the number of IGF-1-positive microglia cells, which have the function of protecting the brain. As a result, HA deficiency increases the susceptibility of microglial cells to inflammation triggered by lipopolysaccharide (LPS). M1-type microglia are known as pro-inflammatory microglia. Microglia M1 hyperpolarization may lead to an increase in inflammatory cytokine levels and sustained neurotoxicity. Striatal dopaminergic neurons are then impaired, which may cause tic disorders, and tics may occur subsequently
Paper: Neuroinflammation and pathways that contribute to tourette syndrome. Xinnan Wu, et al. Ital J Pediatr. 2025;51(NA). PMC11871796, F1
Pathway figure: Microglia M1 polarization–mediated tic onset
